a, Gene interaction map of Reactome pathway analysis that discovers alteration of FGFR signaling as the most altered pathway
Comprehensive genomic analysis of rhabdomyosarcoma reveals a landscape of alterations affecting a common genetic axis in fusion-positive and fusion-negative tumors. Jack F. Shern, et al. Cancer Discov. ;4(2):216-231. PMC4462130, F6

a, Gene interaction map of Reactome pathway analysis that discovers alteration of FGFR signaling as the most altered pathway. 22/25 fusion negative tumors alter at least one gene in the pathway. b, GSEA enrichment plot of altered genes in fusion negative RMS tumors versus altered genes in the PAX3-FOXO1 expressing model cell line (7250_PF) with enrichment scores plotted for each gene moving down the ranked list of genes. Genes altered in the 7250_PF cell line show significant enrichment in the fusion negative tumors (FDR q-value = 0.004). GSEA enrichment plot of the altered genes in published mouse models of PAX3-FOXO1 in c, somite cells (FDR q-value = 0.009) and d, forelimb cells (FDR q-value 0.0009).

Automatic matches of the figure's words to Homo sapiens gene names (unchecked): FRS2, PHLPP1, ARHGEF7, FGF23, FGFR1, KRAS, ADCY6, FGFR4, NRG1, PXN, FGF6, CDC37, RAF1, ERBB2, PDGFRA, HRAS, ERBB4, PIK3CA, CSK, PTEN, CD28, MDM2, PRKACA, PIK3CD, IRS1, GSK3A, FOXO1, CAMK4, RICTOR
